Pathway: molybdopterin biosynthesis
Organism: Helicobacter pylori (strain J99 / ATCC 700824) (Campylobacter pylori J99)

Class: Cofactor biosynthesis

Member: GTP 3',8-cyclase, gene moaA (jhp_0705), UniProt Q9ZL75, EC 4.1.99.22
  GTP + AH2 + S-adenosyl-L-methionine = (8S)-3',8-cyclo-7,8-dihydroguanosine 5'-triphosphate + 5'-deoxyadenosine + L-methionine + A + H(+) [RHEA:49576]
  Cofactors: [4Fe-4S] cluster
  Evidence for the pathway: by sequence model
Member: Cyclic pyranopterin monophosphate synthase, gene moaC (jhp_0734), UniProt Q9ZL46, EC 4.6.1.17
  (8S)-3',8-cyclo-7,8-dihydroguanosine 5'-triphosphate = cyclic pyranopterin phosphate + diphosphate [RHEA:49580]
  Function: Catalyzes the conversion of (8S)-3',8-cyclo-7,8-dihydroguanosine 5'-triphosphate to cyclic pyranopterin monophosphate (cPMP).
  Evidence for the pathway: by sequence model
Member: Molybdopterin synthase catalytic subunit, gene moaE (jhp_0736), UniProt Q9ZL44, EC 2.8.1.12
  2 [molybdopterin-synthase sulfur-carrier protein]-C-terminal-Gly-aminoethanethioate + cyclic pyranopterin phosphate + H2O = molybdopterin + 2 [molybdopterin-synthase sulfur-carrier protein]-C-terminal Gly-Gly + 2 H(+) [RHEA:26333]
Member: Molybdopterin adenylyltransferase, gene mog (jhp_0735), UniProt Q9ZL45, EC 2.7.7.75
  molybdopterin + ATP + H(+) = adenylyl-molybdopterin + diphosphate [RHEA:31331]
